Relations between molecules in a Homo sapiens pathway from NetPath.
Pathway Commons derived these pairs by rule from the database's reactions. Any PMIDs belong to those reactions, and may not test the pair.

AKT1 changes the state of FOXO3 [PMID 10102273, 10358075, 10910908, 10995739, 11154281, 11875118 and 90 more].
FYN changes the state of PIK3R1 [PMID 7515100].
IL2RG changes the state of PIK3R1 [PMID 7499365, 7629060, 7675087, 8034624, 8916957, 9065461 and 11 more].
JAK1 changes the state of IL2RB [PMID 8700888, 9793823, 11356007, 11750878, 15541651, 16868550]; SHC1 [PMID 8041791, 8264620, 8700888, 10851055, 16212621, 17056533]; SYK [PMID 10825200].
JAK3 changes the state of JAK1 [PMID 7481768, 7568005, 7659163, 8022485, 8124718, 8624803 and 43 more]; STAT3 [PMID 7528668, 7544001, 7568001, 7574495, 7719937, 7719938 and 12 more]; STAT5A [PMID 7479881, 7489741, 7543676, 7568001, 7719937, 7719938 and 156 more].
LCK changes the state of IL2RB [PMID 1460037, 2000405, 2047859, 8119884, 8294403, 8440263 and 8 more]; MAPK1 [PMID 1330321, 1883394, 7499846, 7898932, 7992057, 8125934 and 85 more]; PIK3R1 [PMID 7629060, 8034624, 8397196, 9403696, 10428027, 12393431 and 3 more].
MAPK1 changes the state of STAT3 [PMID 7543024, 9153303, 9305919, 9343414, 10521505, 10542198 and 187 more].
MAPK3 changes the state of ELK1 [PMID 7588619, 7889942, 8007980, 8262053, 8386592, 8477450 and 45 more]; STAT3 [PMID 7543024, 9153303, 9305919, 9343414, 10521505, 10542198 and 186 more].
PIK3CA changes the state of RPS6KB1 [PMID 7489717, 7528328, 7545671, 9218810, 9271440, 9427642 and 288 more].
RPS6KB1 changes the state of RPS6 [PMID 9528986, 10092671, 10373522, 10748124, 10912999, 11513750 and 250 more].
AKT1 controls phosphorylation of FOXO3 [PMID 10102273, 10358075, 10910908, 10995739, 11154281, 11875118 and 88 more]; TERT [PMID 10224060, 15843522, 22366458, 22902867, 25999477].
FYN controls phosphorylation of PIK3R1 [PMID 7515100].
IL2RG controls phosphorylation of PIK3R1 [PMID 7499365, 7675087, 8916957, 9065461, 9414268, 10421845 and 3 more].
JAK1 controls phosphorylation of IL2RB [PMID 8700888, 11750878, 15541651, 16868550]; IRS1 [PMID 7499365, 7544789]; IRS2 [PMID 7499365]; SHC1 [PMID 8700888, 10851055]; SOCS3 [PMID 10373548, 11331873]; STAM2 [PMID 10993906]; SYK [PMID 10825200].
JAK2 controls phosphorylation of STAM [PMID 9133424].
JAK3 controls phosphorylation of IRS1 [PMID 7499365, 7544789]; IRS2 [PMID 7499365]; JAK1 [PMID 7568005, 10825200, 11641425, 11909529, 12559972, 14625304 and 31 more]; SOCS3 [PMID 10373548, 11331873]; STAM [PMID 9133424]; STAT3 [PMID 7528668, 7544001, 7568001, 7719937, 7719938, 9153303 and 5 more]; STAT5A [PMID 7479881, 7543676, 7568001, 7719937, 7719938, 7777534 and 146 more].
LCK controls phosphorylation of IL2RB [PMID 1460037, 2047859, 8440263, 10214954, 10602027, 12200137 and 4 more]; MAPK1 [PMID 7499846]; PIK3R1 [PMID 8397196].
LYN controls phosphorylation of MAPK3 [PMID 7651428, 11131153, 12845332, 18060073, 18413255, 18488018 and 11 more].
MAPK1 controls phosphorylation of GAB2 [PMID 15356145, 18180459, 19172738, 23186163, 25884760]; PLCB1 [PMID 11287604, 11481231]; STAT3 [PMID 7543024, 9153303, 9305919, 9343414, 10521505, 10542198 and 186 more].
MAPK3 controls phosphorylation of ELK1 [PMID 7588619, 7889942, 8007980, 8262053, 8386592, 8477450 and 42 more]; GAB2 [PMID 15356145, 18180459, 19172738, 23186163, 25884760]; PLCB1 [PMID 11287604, 11481231]; STAT3 [PMID 7543024, 9153303, 9305919, 9343414, 10521505, 10542198 and 186 more].
PIK3CA controls phosphorylation of RPS6KB1 [PMID 7489717, 7528328, 7545671, 9218810, 9271440, 9427642 and 287 more]; STAT3 [PMID 8782827, 10201984, 12023369, 12681450, 14657353, 15522880 and 1 more].
Each of PIK3CB, PIK3CD, PIK3CG, PIK3R2 controls phosphorylation of RPS6KB1 [PMID 7528328]; STAT3 [PMID 12681450].
PIK3R1 controls phosphorylation of RPS6KB1 [PMID 7528328, 16061664]; STAT3 [PMID 8782827, 10201984, 12023369, 12681450, 14657353, 15522880 and 1 more].
PIK3R3 controls phosphorylation of STAT3 [PMID 12681450].
RPS6KB1 controls phosphorylation of RPS6 [PMID 9528986, 10092671, 10373522, 10748124, 10912999, 11513750 and 250 more].
Found in complexes with one another: PIK3CA, PIK3CB, PIK3CD, PIK3CG, PIK3R1, PIK3R2, PIK3R3 [PMID 9113989, 10372961, 10508235, 11114738, 13678960, 14681455 and 10 more].
Found in complexes with one another: CBL, GRB2 [PMID 9489702, 9716598, 11071869, 15782196].
Found in complexes with one another: GRB2, SOS1 [PMID 8112292, 9489702, 9716598, 11071869, 11377828, 11777939 and 6 more].
Found in complexes with one another: IL2RA, IL2RB, IL2RG [PMID 2303462, 15561601, 16868550].
Found in complexes with one another: CCNE1, CDK2 [PMID 8560263, 14681455, 15838514, 17409098].
AKT1 interacts with HSP90AA1 [PMID 10995457, 12176997, 12586360, 15843522, 16027165, 18292230 and 7 more]; TERT [PMID 10224060, 15843522, 18775701, 28205554].
BCL2 interacts with ITM2B [PMID 12082633].
CBL interacts with CRKL [PMID 7545163, 8524328, 8621483, 8626543, 8662998, 8943292 and 34 more]; CRK [PMID 8524328, 8621483, 8626404, 8626543, 8662998, 8683103 and 19 more]; GRB2 [PMID 7537740, 7544353, 7592693, 7642581, 7791764, 8083187 and 68 more]; PIK3R1 [PMID 7499208, 7544353, 7642581, 7791764, 8612729, 8621719 and 52 more]; PIK3R2 [PMID 7499208, 7629144, 8621719, 8662998, 8995358, 9092574 and 11 more]; SHC1 [PMID 8621719, 8662998, 8950973, 9434624, 9461587, 9541596 and 6 more].
Each of CCNE1, CDK2 interacts with MAPK1 [PMID 10962581].
CISH interacts with IL2RB [PMID 10514520].
CRK interacts with STAT5A [PMID 11097834, 25241761]; STAT5B [PMID 11097834, 16729043].
CRKL interacts with GAB2 [PMID 9660791, 10871282, 11334882, 11466412]; GRB2 [PMID 9461587, 10477741]; PIK3R1 [PMID 9092574, 9461587, 11418612, 16135792, 16982329, 23397142 and 1 more]; PIK3R2 [PMID 9092574, 9461587, 11553620]; PTPN11 [PMID 9344843, 9660791, 11466412, 23397142]; SHC1 [PMID 9344843, 9461587]; STAT5A [PMID 9657743, 9837784, 9845531, 10926930, 11097834, 11167825]; STAT5B [PMID 10926930, 11097834].
EIF3B interacts with IL2RB [PMID 7693677].
Each of ETS1, ETS2 interacts with STAT5B [PMID 10815800].
FYN interacts with IL2RB [PMID 8483935]; PIK3R1 [PMID 1652056, 7515100, 7520528, 8294442, 8394019, 8805554 and 3 more]; PIK3R2 [PMID 1334406, 1652056, 7515100, 9460655, 15556646].
GAB2 interacts with GRB2 [PMID 9660791, 9885561, 9973481, 10391903, 10849428, 10913131 and 18 more]; PIK3R1 [PMID 9660791, 9885561, 9973481, 10068651, 10849428, 10871282 and 13 more]; PIK3R2 [PMID 9660791, 9973481, 10068651, 10849428, 10982827, 11334882 and 3 more]; PTPN11 [PMID 8596638, 9660791, 9885561, 10068651, 10391903, 10788507 and 24 more].
GRB2 interacts with PTPN11 [PMID 7522233, 7523381, 7534299, 8041791, 8647120, 8702859 and 32 more]; SHC1 [PMID 7505797, 7514169, 7515480, 7516467, 7524086, 7529871 and 115 more].
HSP90AA1 interacts with TERT [PMID 10197982, 11274138, 12586360, 15843522, 19751963, 20959453].
IL15 interacts with IL2RB [PMID 8026467, 10903799, 23104097, 25416956]; IL2RG [PMID 8026467, 8178155, 8568232, 9371812, 10903799, 23104097].
IL2 interacts with IL2RA [PMID 1993646, 2303462, 3116143, 6090949, 6815536, 7868880 and 13 more]; IL2RB [PMID 2201821, 2303462, 2467293, 3080037, 3095922, 3116143 and 15 more]; IL2RG [PMID 1631559, 7514277, 7681595, 8006584, 8049354, 8183373 and 7 more].
IL2RA interacts with IL2RB [PMID 3116143, 8006584, 11886175, 16477002].
IL2RB interacts with IL2RG [PMID 7514277, 8006584, 8183373, 10903799, 11851401, 11886175 and 4 more]; JAK1 [PMID 7568005, 7973657, 7973658, 7973659, 8041779, 9553136 and 3 more]; JAK3 [PMID 7532397, 7693677, 7973659, 8022486, 9553136, 10825200 and 1 more]; LCK [PMID 1460037, 2047859, 7499846, 8260646, 8440263, 10214954 and 1 more]; LYN [PMID 1557373]; PIK3R1 [PMID 1713578, 7509794, 9660791, 9774657]; PIK3R2 [PMID 1713578, 9660791, 9774657]; PTPN6 [PMID 9520455]; RAF1 [PMID 1639773]; SHB [PMID 12200137]; SHC1 [PMID 7499411, 8294403, 8643566, 8700888, 10602027]; SOCS1 [PMID 11133764, 29674694, 29991678]; SOCS3 [PMID 10373548]; STAT1, STAT3 [PMID 10602027]; STAT5A [PMID 8631883, 10602027, 20816854]; STAT5B [PMID 8631883, 10602027]; SYK [PMID 7600304].
IL2RG interacts with JAK3 [PMID 7568005, 7721895, 7973657, 7973658, 7973659, 9553136 and 3 more]; SHB [PMID 12200137].
IRS1 interacts with JAK1 [PMID 7499365, 7544789, 9492017, 10358772, 11162588]; JAK3 [PMID 7499365, 9233603, 10358772]; PIK3R1 [PMID 1334490, 1381348, 7486683, 7499365, 7659087, 7680095 and 44 more].
IRS2 interacts with JAK1, JAK3 [PMID 7499365, 10358772].
JAK1 interacts with PIK3R1, PIK3R2 [PMID 9774657, 15021914]; SHB [PMID 12200137]; SOCS3 [PMID 10373548, 10707961, 10950967, 19638576].
JAK2 interacts with STAM [PMID 9133424].
JAK3 interacts with PTK2B [PMID 9512511]; SHB [PMID 12200137]; STAM [PMID 9133424, 10899310]; VIL1 [PMID 17537734].
LCK interacts with MAPK1 [PMID 7499846, 8626561, 15967991]; PIK3R1 [PMID 7504174, 8246987, 8294442, 8397196, 34079125].
LYN interacts with MAPK3 [PMID 11131153, 22731636].
Each of MTOR, RPS6KB1 interacts with TERT [PMID 15843522].
NMI interacts with STAT5A, STAT5B [PMID 9989503].
NR3C1 interacts with STAT5B [PMID 8878484, 11158330, 11435608].
Each of PIK3CA, PIK3CB, PIK3CD, PIK3CG interacts with PRKCZ [PMID 8765021].
PIK3R1 interacts with PTPN11 [PMID 8647120, 9361008, 9565634, 9590209, 9632795, 9660791 and 9 more].
PIK3R2 interacts with PTPN11 [PMID 9590209, 9632795, 9660791, 16371368, 19380743, 35384245].
SHC1 interacts with SOS1 [PMID 7520523, 7559490, 7760801, 8021500, 8235613, 8490966 and 16 more].
STAT3 interacts with STAT5A [PMID 9398404]; STAT5B [PMID 9398404, 10558875, 25241761].
STAT5A interacts with STAT5B [PMID 8702919, 9162035, 9398404, 9528750, 10358045, 10537136 and 3 more].

Genes (64): AKT1, BCL2, CBL, CCNE1, CDK2, CISH, CRK, CRKL, EIF3B, ELK1, ETS1, ETS2, FOXO3, FYN, GAB2, GRB2, HSP90AA1, IL15, IL2, IL2RA, IL2RB, IL2RG, IRS1, IRS2, ITM2B, JAK1, JAK2, JAK3, LCK, LYN, MAPK1, MAPK3, MTOR, NMI, NR3C1, PIK3CA, PIK3CB, PIK3CD, PIK3CG, PIK3R1, PIK3R2, PIK3R3, PLCB1, PRKCZ, PTK2B, PTPN11, PTPN6, RAF1, RPS6, RPS6KB1, SHB, SHC1, SOCS1, SOCS3, SOS1, STAM, STAM2, STAT1, STAT3, STAT5A, STAT5B, SYK, TERT, VIL1

Pathway: IL2